C15814 (cpd14550) in ModelSEED biochemistry

Synonyms: Thiamine biosynthesis intermediate 5

KEGG C15814

Formed in:
- C15812 + C15813 <=> C15814 (rxn07293)
Consumed in:
- C15814 <=> C15815 (rxn07294, EC 2.7.7.73)
- 1-deoxy-D-xylulose5-phosphate + Iminoglycine + C15814 <=> 2 H2O + C15810 + 2-[(2R,5Z)-2-Carboxy-4-methylthiazol-5(2H)-ylidene]ethyl phosphate (rxn40102)